Relations of Homo sapiens (S)-methylmalonate semialdehyde in HumanCyc, through Pathway Commons
These relations were computed from reaction records, so a cited paper may support only one of the underlying steps.

(S)-methylmalonate semialdehyde is produced from (R)-3-aminoisobutyric acid zwitterion; (R)-methylmalonate semialdehyde; pyruvate.